A KEGG ortholog group

## Reactions catalysed
  Kaempferol 3-O-glucoside + UDP-glucose <=> Kaempferol 3-O-beta-D-glucosyl-(1->2)-beta-D-glucoside + UDP (R06804)
  Isoquercitrin + UDP-glucose <=> Quercetin 3-O-beta-D-glucosyl-(1->2)-beta-D-glucoside + UDP (R06812)
  Kaempferol-3-O-galactoside + UDP-glucose <=> Kaempferol 3-O-beta-D-glucosylgalactoside + UDP (R08128)

## Pathways
  Flavone and flavonol biosynthesis (map00944)
  Biosynthesis of secondary metabolites (map01110)

## Functional classification
  Enzymes > 2. Transferases > 2.4  Glycosyltransferases > 2.4.1  Hexosyltransferases > 2.4.1.239  flavonol-3-O-glucoside glucosyltransferase

The ortholog described above: flavonol-3-O-glucoside/galactoside glucosyltransferase
KEGG ortholog K22794
Symbol: FG3
EC: 2.4.1.239, 2.4.1.-

## Cross-references
  CAZy: GT1

## References
  Di S et al. Linkage mapping, molecular cloning and functional analysis of soybean gene Fg3 encoding flavonol 3-O-glucoside/galactoside (1 --> 2) glucosyltransferase. BMC Plant Biol 15:126 (2015) doi:10.1186/s12870-015-0504-7
